A mathematical model (Homo sapiens)

Compartments: compartment_1 (size 1)

Species
- II: initial 1.4; UniProt P00734 F2
- IIa: initial 0; UniProt P00734 F2
- IIa_ATIII: initial 0; UniProt P01008 SERPINC1; UniProt P00734 F2
- IIa_alpha2M: initial 0; UniProt P01023 A2M; UniProt P00734 F2
- PL: initial 0.05
- PT: initial 0
- RVV: initial 0.03
- V: initial 0.03; UniProt P12259 F5
- Va: initial 0; UniProt P12259 F5
- X: initial 0.2; UniProt P00742 F10
- Xa: initial 0; UniProt P00742 F10
- Xa_ATIII: initial 0; UniProt P01008 SERPINC1; UniProt P00742 F10

Reactions
1. R1: X => Xa
   essential activator: RVV
   rate = compartment_1 * HenriMichaelisMenten_irreversible_kcat(kcat_X, RVV, X, km_X)
2. R2: Xa => Xa_ATIII
   rate = compartment_1 * ki_Xa * Xa
3. R3: PL + Xa + Va <=> PT
   rate = compartment_1 * (k_PT * Va * Xa * PL - k_PL * PT)
4. R4: V => Va
   essential activator: IIa
   rate = compartment_1 * HenriMichaelisMenten_irreversible_kcat(kcat_V, IIa, V, km_V)
5. R5: II => IIa
   essential activator: PT
   rate = compartment_1 * HenriMichaelisMenten_irreversible_kcat(kcat_II, PT, II, km_II)
6. R6: II => IIa
   essential activator: Xa
   rate = compartment_1 * HenriMichaelisMenten_irreversible_kcat(kcat_2, Xa, II, km_2)
7. R7: IIa => IIa_alpha2M
   rate = compartment_1 * ki_IIaAlpha2M * IIa
8. R8: IIa => IIa_ATIII
   rate = compartment_1 * ki_IIaATIII * IIa

Rules and equations
- AmAct = IIa + 0.556 * IIa_alpha2M

Functions
- HenriMichaelisMenten_irreversible_kcat(kcat, enzyme, substrate, Km) = kcat * enzyme * substrate / (Km + substrate)

Parameters
k_PL = 801.4; k_PT = 122.9; kcat_2 = 12.4; kcat_II = 43.87; kcat_V = 7.844; kcat_X = 239.1; ki_IIaATIII = 0.7859; ki_IIaAlpha2M = 0.1762; ki_Xa = 4.531; km_2 = 0.06148; km_II = 62.25; km_V = 149.7
km_X = 23.65

This is orfao1 (SBML model, repository ICB-DCM/solverstudy).

Organism: Homo sapiens